Metoprolol Action Pathway
Source: PathBank, through Pathway Commons. Organism: Homo sapiens.
Pathway Commons derived these pairs by rule from the database's reactions. Any PMIDs belong to those reactions, and may not test the pair.

Network:
Each of ABCC8, ABCC9, KCNA5, KCND3, KCNE1, KCNE2, KCNH2, KCNIP2, KCNJ11, KCNJ2, KCNJ3, KCNJ4, KCNJ5, KCNJ8, KCNK1, KCNQ1 catalyses a step that precedes the step catalysed by ATP1A1, ATP1A2, ATP1A3, ATP1A4, ATP1B1, ATP1B2, ATP1B3, FXYD2 [PMID 2430951, 2477373, 2559024, 2838329, 8798450, 8918259 and 64 more]; HCN4.
Each of ALG10B, SNTA1, SNTB1, SNTB2 catalyses a step that precedes the step catalysed by ATP1A1, ATP1A2, ATP1A3, ATP1A4, ATP1B1, ATP1B2, ATP1B3, FXYD2, HCN4.
Each of ATP1A1, ATP1A2, ATP1A3, ATP1A4, ATP1B1, ATP1B2, ATP1B3, FXYD2 catalyses a step that precedes the step catalysed by ABCC8, ABCC9, KCNA5, KCND3, KCNE1, KCNE2, KCNH2, KCNIP2, KCNJ11, KCNJ2, KCNJ3, KCNJ4, KCNJ5, KCNJ8, KCNK1, KCNQ1 [PMID 2430951, 2477373, 2559024, 2838329, 8798450, 8918259 and 64 more]; ALG10B, SNTA1, SNTB1, SNTB2; DLG1, SCN5A, SCNN1A, SCNN1B, SCNN1D, SCNN1G [PMID 1309946, 1325650, 2430951, 2477373, 2559024, 2838329 and 51 more]; SLC8A1 [PMID 1374913, 2430951, 2477373, 2559024, 2838329, 8021246 and 12 more].
Each of CACNA1C, CACNA2D2, CACNB1, TRPV5 catalyses a step that precedes the step catalysed by RYR2; SLC8A1 [PMID 1309948, 1374913, 2457808, 2844759, 5961668, 6218823 and 54 more].
Each of CACNA1G, CACNA1H catalyses a step that precedes the step catalysed by RYR2, SLC8A1.
Each of DLG1, SCN5A, SCNN1A, SCNN1B, SCNN1D, SCNN1G catalyses a step that precedes the step catalysed by ATP1A1, ATP1A2, ATP1A3, ATP1A4, ATP1B1, ATP1B2, ATP1B3, FXYD2 [PMID 1309946, 1325650, 2430951, 2477373, 2559024, 2838329 and 51 more]; HCN4.
HCN4 catalyses a step that precedes the step catalysed by ABCC8, ALG10B, DLG1, KCNA5, KCND3, KCNE1, KCNE2, KCNH2, KCNIP2, KCNJ2, KCNJ3, KCNJ4, KCNJ5, KCNJ8, KCNK1, KCNQ1, SCN5A, SCNN1A, SCNN1B, SCNN1D, SCNN1G, SLC8A1, SNTA1, SNTB1, SNTB2; ABCC9, KCNJ11 [PMID 9023774, 9230439, 9452476, 9831708, 10025409, 10219239 and 55 more].
SLC8A1 catalyses a step that precedes the step catalysed by ATP1A1, ATP1A2, ATP1A3, ATP1A4, ATP1B1, ATP1B2, ATP1B3, FXYD2 [PMID 1374913, 2430951, 2477373, 2559024, 2838329, 8021246 and 12 more]; CACNA1C, CACNA2D2, CACNB1, TRPV5 [PMID 1309948, 1374913, 2457808, 2844759, 5961668, 6218823 and 54 more]; CACNA1G, CACNA1H, HCN4.
Each of ABCC8, ABCC9, KCNA5, KCND3, KCNE1, KCNE2, KCNH2, KCNIP2, KCNJ11, KCNJ2, KCNJ3, KCNJ4, KCNJ5, KCNJ8, KCNK1, KCNQ1 controls transport of the chemical potassium(1+) [PMID 9023774, 9230439, 9452476, 9831708, 10025409, 10219239 and 51 more].
Each of ALG10B, DLG1 controls transport of the chemical potassium(1+).
Each of ATP1A1, ATP1A2, ATP1A3, ATP1A4, ATP1B1, ATP1B2, ATP1B3 controls transport of the chemical sodium(1+) [PMID 2430951, 2477373, 2559024, 2838329, 8798450, 8918259 and 7 more]; potassium(1+) [PMID 2430951, 2477373, 2559024, 2838329, 8798450, 8833915 and 10 more].
Each of CACNA1C, CACNA2D2 controls transport of the chemical calcium(2+) [PMID 1309948, 2457808, 2844759, 5961668, 6218823, 7641683 and 63 more].
Each of CACNA1G, CACNA1H controls transport of the chemical calcium(2+).
Each of CACNB1, TRPV5 controls transport of the chemical calcium(2+) [PMID 1309948, 2457808, 2844759, 5961668, 6218823, 8107964 and 49 more].
FXYD2 controls transport of the chemical potassium(1+), sodium(1+) [PMID 2430951, 2477373, 2559024, 2838329, 8798450, 8918259 and 7 more].
HCN4 controls transport of the chemical sodium(1+); potassium(1+) [PMID 9023774, 9230439, 9452476, 9831708, 10025409, 10219239 and 51 more].
RYR2 controls transport of the chemical calcium(2+) [PMID 2298749, 2321095, 2536303, 7588753, 8809036, 9395096 and 10 more].
Each of SCN5A, SCNN1A, SCNN1B, SCNN1D, SCNN1G controls transport of the chemical sodium(1+) [PMID 1309946, 1325650, 7720699, 8626462, 8987816, 9037075 and 38 more].
SLC8A1 controls transport of the chemical calcium(2+), sodium(1+) [PMID 1374913, 8021246, 12406570, 20298697, 26421717].
Each of SNTA1, SNTB1, SNTB2 controls transport of the chemical sodium(1+).
Found in complexes with one another: ATP1A1, ATP1A2, ATP1A3, ATP1A4, ATP1B1, ATP1B2, ATP1B3, FXYD2 [PMID 14681455, 18075585, 19542013, 21228272, 25772291, 35803952 and 1 more].
Found in complexes with one another: ABCC8, ABCC9, KCNJ11, KCNJ8 [PMID 9182806, 9382894, 9488482, 9831708, 10194514, 14681455 and 6 more].
Found in complexes with one another: SCN5A, SNTA1, SNTB1, SNTB2 [PMID 14681455, 19899002, 29068540].
Found in complexes with one another: ALG10B, KCNE2, KCNH2 [PMID 10219239, 14681455].
Found in complexes with one another: CACNA1C, CACNA2D2, CACNB1.
Found in complexes with one another: CACNA1G, CACNA1H.
Found in complexes with one another: DLG1, KCNA5.
Found in complexes with one another: KCND3, KCNIP2.
Found in complexes with one another: KCNE1, KCNQ1 [PMID 12623297, 14681455, 20974964, 25037568].
Found in complexes with one another: KCNJ2, KCNJ4.
Found in complexes with one another: KCNJ3, KCNJ5 [PMID 9478984, 9765280, 14681455].
Found in complexes with one another: TPM1, TPM2.

Genes (45): ABCC8, ABCC9, ALG10B, ATP1A1, ATP1A2, ATP1A3, ATP1A4, ATP1B1, ATP1B2, ATP1B3, CACNA1C, CACNA1G, CACNA1H, CACNA2D2, CACNB1, DLG1, FXYD2, HCN4, KCNA5, KCND3, KCNE1, KCNE2, KCNH2, KCNIP2, KCNJ11, KCNJ2, KCNJ3, KCNJ4, KCNJ5, KCNJ8, KCNK1, KCNQ1, RYR2, SCN5A, SCNN1A, SCNN1B, SCNN1D, SCNN1G, SLC8A1, SNTA1, SNTB1, SNTB2, TPM1, TPM2, TRPV5
Small molecules (3): calcium(2+); potassium(1+); sodium(1+)